Paraquat (part 4 of 8)
Rattus norvegicus, Comparative Toxicogenomics Database, MeSH D010269

- EUK-134 promotes the reaction [Acetylcysteine inhibits the reaction [Paraquat promotes the reaction [Zinc Sulfate results in increased expression of MT2A protein]]] (PMID 25724285)
- EUK-134 promotes the reaction [Acetylcysteine inhibits the reaction [Paraquat results in increased expression of MT2A mRNA]] (PMID 25724285)
- EUK-134 promotes the reaction [Acetylcysteine inhibits the reaction [Paraquat results in increased expression of MT2A protein]] (PMID 25724285)
- EUK-134 promotes the reaction [Acetylcysteine inhibits the reaction [Zinc Sulfate promotes the reaction [Paraquat results in increased expression of MT2A mRNA]]] (PMID 25724285)
- EUK-134 promotes the reaction [Acetylcysteine inhibits the reaction [Zinc Sulfate promotes the reaction [Paraquat results in increased expression of MT2A protein]]] (PMID 25724285)
- Paraquat promotes the reaction [Zinc Sulfate results in increased expression of MT2A mRNA] (PMID 20553223, 25724285)
- Paraquat promotes the reaction [Zinc Sulfate results in increased expression of MT2A protein] (PMID 25724285)
- Zinc Sulfate promotes the reaction [Paraquat results in increased expression of MT2A mRNA] (PMID 20553223, 25724285)
- Zinc Sulfate promotes the reaction [Paraquat results in increased expression of MT2A protein] (PMID 25724285)
- Sirolimus inhibits the reaction [Paraquat results in increased phosphorylation of MTOR protein] (PMID 27324791)
- Curcumin inhibits the reaction [Paraquat results in increased expression of NFE2L2 mRNA] (PMID 25169090)
- Curcumin inhibits the reaction [Paraquat results in increased expression of NFE2L2 protein] (PMID 25169090)
- Estradiol affects the reaction [Paraquat affects the expression of NFE2L2 protein] (PMID 31715309)
- ginkgolide C inhibits the reaction [Paraquat affects the localization of NFE2L2 protein] (PMID 35707280)
- [Mifepristone co-treated with Paraquat] results in increased expression of NFE2L2 mRNA (PMID 24812154)
- NFE2L2 mutant form inhibits the reaction [Paraquat results in increased expression of TP53 mRNA] (PMID 22678742)
- NFE2L2 protein affects the reaction [Paraquat results in decreased expression of SIRT3 protein] (PMID 32064027)
- NFE2L2 protein affects the reaction [Paraquat results in increased expression of NLRP3 protein] (PMID 32064027)
- NFE2L2 protein affects the reaction [[sodium bisulfide results in increased abundance of Hydrogen Sulfide] inhibits the reaction [Paraquat results in increased expression of NLRP3 protein]] (PMID 32064027)
- NFE2L2 protein affects the reaction [[sodium sulfide results in increased abundance of Hydrogen Sulfide] inhibits the reaction [Paraquat results in decreased expression of SIRT3 protein]] (PMID 32064027)
- NFE2L2 protein inhibits the reaction [[Mifepristone co-treated with Paraquat] results in increased expression of RELA protein] (PMID 24812154)
- NFE2L2 protein inhibits the reaction [[Mifepristone co-treated with Paraquat] results in increased expression of TNF protein] (PMID 24812154)
- NFE2L2 protein promotes the reaction [[Mifepristone co-treated with Paraquat] results in increased expression of NQO1 mRNA] (PMID 24812154)
- NFE2L2 protein promotes the reaction [Sirolimus inhibits the reaction [Paraquat results in increased expression of SNAI1 protein]] (PMID 28624451)
- NFE2L2 protein promotes the reaction [Sirolimus inhibits the reaction [Paraquat results in increased expression of VIM protein]] (PMID 28624451)
- NFE2L2 protein results in increased susceptibility to Paraquat (PMID 22678742)
- Resveratrol inhibits the reaction [Paraquat results in decreased expression of NFE2L2 protein] (PMID 35236239)
- Sirolimus inhibits the reaction [Paraquat results in decreased expression of NFE2L2 mRNA] (PMID 28624451)
- Sirolimus inhibits the reaction [Paraquat results in decreased expression of NFE2L2 protein] (PMID 28624451)
- [sodium bisulfide results in increased abundance of Hydrogen Sulfide] promotes the reaction [Paraquat affects the localization of NFE2L2 protein] (PMID 32064027)
- [sodium bisulfide results in increased abundance of Hydrogen Sulfide] promotes the reaction [Paraquat results in increased expression of NFE2L2 protein] (PMID 32064027)
- Unithiol promotes the reaction [Paraquat results in increased expression of NFE2L2 mRNA] (PMID 20095329)
- 1,1-dimethylbutyl-1-deoxy-Delta(9)-THC inhibits the reaction [Paraquat results in increased degradation of and results in increased phosphorylation of NFKBIA protein] (PMID 24963491)
- ginkgolide C inhibits the reaction [Paraquat results in increased phosphorylation of NFKBIA protein] (PMID 35707280)
- Paraquat results in increased degradation of and results in increased phosphorylation of NFKBIA protein (PMID 24963491)
- pyrrolidine dithiocarbamic acid inhibits the reaction [Paraquat results in increased expression of NFKBIA protein] (PMID 26860689)
- Thalidomide inhibits the reaction [Paraquat results in increased phosphorylation of NFKBIA protein] (PMID 33015978)
- Glyburide inhibits the reaction [Paraquat results in increased expression of NLRP3 protein] (PMID 25338942)
- procyanidin B2 inhibits the reaction [Paraquat results in increased expression of NLRP3 protein] (PMID 30025709)
- [sodium bisulfide results in increased abundance of Hydrogen Sulfide] inhibits the reaction [Paraquat results in increased expression of NLRP3 protein] (PMID 32064027)
- allyl sulfide inhibits the reaction [Paraquat results in increased expression of NOS1 mRNA] (PMID 34218561)
- allyl sulfide inhibits the reaction [Paraquat results in increased expression of NOS1 protein] (PMID 34218561)
- Dexamethasone inhibits the reaction [Paraquat results in increased expression of NOS1 mRNA] (PMID 34218561)
- Dexamethasone inhibits the reaction [Paraquat results in increased expression of NOS1 protein] (PMID 34218561)
- Acetylcysteine inhibits the reaction [[Paraquat co-treated with Maneb] results in increased expression of NOS2 mRNA] (PMID 23159886)
- Acetylcysteine inhibits the reaction [Paraquat results in increased expression of NOS2 mRNA] (PMID 23159886)
- ginkgolide C inhibits the reaction [Paraquat results in increased expression of NOS2 protein] (PMID 35707280)
- Oxygen inhibits the reaction [Paraquat results in increased expression of NOS2 protein] (PMID 26722498)
- [Paraquat co-treated with Maneb] results in increased expression of NOS2 mRNA (PMID 23159886)
- Silymarin inhibits the reaction [[Paraquat co-treated with Maneb] results in increased expression of NOS2 mRNA] (PMID 23159886)
- Silymarin inhibits the reaction [Paraquat results in increased expression of NOS2 mRNA] (PMID 23159886)
- PRKCD mutant form inhibits the reaction [Paraquat results in increased expression of NOX1 mRNA] (PMID 23827392)
- PRKCD mutant form inhibits the reaction [Paraquat results in increased expression of NOX1 protein] (PMID 23827392)
- rottlerin inhibits the reaction [Paraquat results in increased expression of NOX1 mRNA] (PMID 23827392)
- rottlerin inhibits the reaction [Paraquat results in increased expression of NOX1 protein] (PMID 23827392)
- Curcumin inhibits the reaction [Paraquat results in increased activity of NQO1 protein] (PMID 25169090)
- ginkgolide C inhibits the reaction [Paraquat results in decreased expression of NQO1 protein] (PMID 35707280)
- [Mifepristone co-treated with Paraquat] results in increased expression of NQO1 mRNA (PMID 24812154)
- [Paraquat co-treated with Maneb] results in decreased expression of NR4A2 mRNA (PMID 29152652)
- [Paraquat co-treated with Maneb] results in decreased expression of NR4A2 protein (PMID 29152652)
- calpeptin inhibits the reaction [Paraquat results in increased cleavage of PARP1 protein] (PMID 25947082)
- Cyclosporine inhibits the reaction [Paraquat results in increased cleavage of PARP1 protein] (PMID 25947082)
- Dibucaine inhibits the reaction [Paraquat results in increased cleavage of PARP1 protein] (PMID 25947082)
- diphenyleneiodonium inhibits the reaction [Paraquat results in increased cleavage of PARP1 protein] (PMID 25947082)
- Paraquat results in decreased expression of and results in decreased phosphorylation of and results in decreased activity of PDGFRA protein (PMID 17298174)
- [Paraquat co-treated with Maneb] results in decreased expression of PDYN (PMID 24376148)
- [Paraquat co-treated with Maneb] results in increased expression of PNOC (PMID 24376148)
- Paraquat promotes the reaction [POR protein results in increased metabolism of Misonidazole] (PMID 6802140)
- 2-chloro-5-nitrobenzanilide inhibits the reaction [Rosiglitazone inhibits the reaction [Paraquat results in decreased expression of PPARG mRNA]] (PMID 30797787)
- 2-chloro-5-nitrobenzanilide inhibits the reaction [Rosiglitazone inhibits the reaction [Paraquat results in decreased expression of PPARG protein]] (PMID 30797787)
- Rosiglitazone inhibits the reaction [Paraquat results in decreased expression of PPARG mRNA] (PMID 30797787)
- Rosiglitazone inhibits the reaction [Paraquat results in decreased expression of PPARG protein] (PMID 30797787)
- [Paraquat results in increased abundance of Reactive Oxygen Species] which results in increased expression of PPARGC1A protein (PMID 24376630)
- fasudil inhibits the reaction [Paraquat results in increased phosphorylation of PPP1R12A protein] (PMID 30088170)
- 6-hydroxy-2,5,7,8-tetramethylchroman-2-carboxylic acid inhibits the reaction [Paraquat results in increased expression of PRDX6 mRNA] (PMID 12851211)
- Dactinomycin inhibits the reaction [Paraquat results in increased expression of PRDX6 mRNA] (PMID 12851211)
- [Paraquat co-treated with Maneb] results in decreased expression of PRKACA mRNA (PMID 27460631, 33368748)
- [Paraquat co-treated with Maneb] results in decreased expression of PRKACA protein (PMID 27460631)
- Taurine inhibits the reaction [[Paraquat co-treated with Maneb] results in decreased expression of PRKACA mRNA] (PMID 33368748)
- anacardic acid inhibits the reaction [Paraquat results in increased cleavage of and results in increased activity of PRKCD protein] (PMID 21777615)
- Butyrates promotes the reaction [Paraquat results in increased cleavage of and results in increased activity of PRKCD protein] (PMID 21777615)
- Paraquat results in increased cleavage of and results in increased activity of PRKCD protein (PMID 21777615)
- Unithiol inhibits the reaction [Paraquat results in increased expression of PROCR mRNA] (PMID 20095324)
- 2-chloro-5-nitrobenzanilide inhibits the reaction [Rosiglitazone inhibits the reaction [Paraquat results in decreased expression of PTEN mRNA]] (PMID 30797787)
- 2-chloro-5-nitrobenzanilide inhibits the reaction [Rosiglitazone inhibits the reaction [Paraquat results in decreased expression of PTEN protein]] (PMID 30797787)
- Rosiglitazone inhibits the reaction [Paraquat results in decreased expression of PTEN mRNA] (PMID 30797787)
- Rosiglitazone inhibits the reaction [Paraquat results in decreased expression of PTEN protein] (PMID 30797787)
- Estradiol inhibits the reaction [Paraquat results in increased expression of PTGER1 protein] (PMID 32738378)
- Estradiol inhibits the reaction [Paraquat results in decreased expression of PTGER2 protein] (PMID 32738378)
- Estradiol inhibits the reaction [Paraquat results in increased expression of PTGER3 protein] (PMID 32738378)
- Estradiol inhibits the reaction [Paraquat results in increased expression of PTGS2 protein] (PMID 32738378)
- Febuxostat inhibits the reaction [Paraquat results in increased expression of PTGS2 mRNA] (PMID 30726711)
- Glyburide inhibits the reaction [Paraquat results in increased expression of PYCARD protein] (PMID 25338942)
- procyanidin B2 inhibits the reaction [Paraquat results in increased expression of PYCARD protein] (PMID 30025709)
- Acetylcysteine inhibits the reaction [[Maneb co-treated with Paraquat] results in increased expression of RB1 mRNA] (PMID 29859004)
- Acetylcysteine inhibits the reaction [Paraquat results in increased expression of RB1 mRNA] (PMID 29859004)
- [Maneb co-treated with Paraquat] results in increased expression of RB1 mRNA (PMID 29859004)
- pyrrolidine dithiocarbamic acid inhibits the reaction [Paraquat results in increased expression of REL protein] (PMID 26860689)
- allyl sulfide inhibits the reaction [Paraquat results in increased expression of RELA protein] (PMID 25891457)
- Dexamethasone inhibits the reaction [Paraquat results in increased expression of RELA protein] (PMID 25891457)
- embelin inhibits the reaction [Paraquat results in increased phosphorylation of RELA protein] (PMID 32020686)
- ginkgolide C inhibits the reaction [Paraquat affects the localization of RELA protein] (PMID 35707280)
- ginkgolide C inhibits the reaction [Paraquat results in increased localization of RELA protein] (PMID 35707280)
- [Mifepristone co-treated with Paraquat] results in increased expression of RELA protein (PMID 24812154)
- Paraquat promotes the reaction [Zinc affects the localization of RELA protein] (PMID 32060784)
- pyrrolidine dithiocarbamic acid inhibits the reaction [Paraquat results in increased expression of RELA protein] (PMID 26860689)
- Thalidomide inhibits the reaction [Paraquat results in increased phosphorylation of RELA protein] (PMID 33015978)
- Zinc promotes the reaction [Paraquat affects the localization of RELA protein] (PMID 32060784)
- fasudil inhibits the reaction [Paraquat results in increased expression of RHO protein] (PMID 30088170)
- fasudil inhibits the reaction [Paraquat results in increased expression of ROCK1 protein] (PMID 30088170)
- SERPINH1 protein results in increased susceptibility to Paraquat (PMID 17543438)
- Ambroxol inhibits the reaction [Paraquat results in decreased expression of SFTPA1 protein] (PMID 16824340)
- Thioctic Acid affects the reaction [Paraquat affects the expression of SFTPA1 mRNA] (PMID 25215149)
- Thioctic Acid affects the reaction [Paraquat affects the expression of SFTPB mRNA] (PMID 25215149)
- [Paraquat co-treated with Oxygen] results in increased expression of SFTPD protein (PMID 11880309)
- 7-nitroindazole inhibits the reaction [Paraquat affects the localization of SIAH1A protein] (PMID 20478973)
- Selegiline inhibits the reaction [Paraquat affects the localization of SIAH1A protein] (PMID 20478973)
- [sodium sulfide results in increased abundance of Hydrogen Sulfide] inhibits the reaction [Paraquat results in decreased expression of SIRT3 protein] (PMID 32064027)
- Paraquat promotes the reaction [Zinc results in decreased expression of SLC18A2 protein] (PMID 32060784)
- Paraquat promotes the reaction [Zinc Sulfate results in decreased expression of SLC18A2 mRNA] (PMID 20553223)
- Paraquat promotes the reaction [Zinc Sulfate results in decreased expression of SLC18A2 protein] (PMID 20553223)
- Zinc promotes the reaction [Paraquat results in decreased expression of SLC18A2 protein] (PMID 32060784)
- Zinc Sulfate promotes the reaction [Paraquat results in decreased expression of SLC18A2 mRNA] (PMID 20553223)
- Zinc Sulfate promotes the reaction [Paraquat results in decreased expression of SLC18A2 protein] (PMID 20553223)
- SLC22A2 protein affects the uptake of Paraquat (PMID 17495125)
- SLC47A1 protein affects the uptake of Paraquat (PMID 17495125)
- tetrabutylammonium inhibits the reaction [SLC47A1 protein affects the uptake of Paraquat] (PMID 17495125)
- Tetraethylammonium inhibits the reaction [SLC47A1 protein affects the uptake of Paraquat] (PMID 17495125)
- tetramethylammonium inhibits the reaction [SLC47A1 protein affects the uptake of Paraquat] (PMID 17495125)
- tetrapropylammonium inhibits the reaction [SLC47A1 protein affects the uptake of Paraquat] (PMID 17495125)
- naringenin inhibits the reaction [Paraquat results in decreased expression of SLC6A3 mRNA] (PMID 34655599)
- Paraquat inhibits the reaction [1-(2 (diphenylmethoxy)ethyl)-4-(3-phenylpropyl)piperazine binds to SLC6A3 protein] (PMID 15985715, 16190885, 17493592)
- Paraquat promotes the reaction [Zinc results in increased expression of SLC6A3 protein] (PMID 32060784)
- Paraquat promotes the reaction [Zinc Sulfate results in increased expression of SLC6A3 mRNA] (PMID 20553223)
- Paraquat promotes the reaction [Zinc Sulfate results in increased expression of SLC6A3 protein] (PMID 20553223)
- Zinc promotes the reaction [Paraquat results in increased expression of SLC6A3 protein] (PMID 32060784)
- Zinc Sulfate promotes the reaction [Paraquat results in increased expression of SLC6A3 mRNA] (PMID 20553223)
- Zinc Sulfate promotes the reaction [Paraquat results in increased expression of SLC6A3 protein] (PMID 20553223)
- 2-(2-amino-3-methoxyphenyl)-4H-1-benzopyran-4-one inhibits the reaction [Paraquat results in increased phosphorylation of SMAD2 protein] (PMID 25873302)
- Anthocyanins inhibits the reaction [Paraquat results in increased phosphorylation of SMAD2 protein] (PMID 30403199)
- [SB 203580 co-treated with 2-(2-amino-3-methoxyphenyl)-4H-1-benzopyran-4-one] inhibits the reaction [Paraquat results in increased phosphorylation of SMAD2 protein] (PMID 25873302)
- SB 203580 inhibits the reaction [Paraquat results in increased phosphorylation of SMAD2 protein] (PMID 25873302)
- LY2109761 inhibits the reaction [Paraquat results in increased expression of and results in increased secretion of SMAD3 protein] (PMID 33000210)
- LY2109761 inhibits the reaction [Paraquat results in increased expression of SMAD3 mRNA] (PMID 33000210)
- Paraquat results in increased expression of and results in increased secretion of SMAD3 protein (PMID 33000210)
- Tacrolimus inhibits the reaction [Paraquat results in increased expression of and results in increased secretion of SMAD3 protein] (PMID 33000210)
- Tacrolimus inhibits the reaction [Paraquat results in increased expression of SMAD3 mRNA] (PMID 33000210)
- LY2109761 affects the reaction [Paraquat results in increased expression of and results in increased secretion of SMAD7 protein] (PMID 33000210)
- LY2109761 promotes the reaction [Paraquat results in increased expression of SMAD7 mRNA] (PMID 33000210)
- Paraquat results in increased expression of and results in increased secretion of SMAD7 protein (PMID 33000210)
- Tacrolimus promotes the reaction [Paraquat results in increased expression of and results in increased secretion of SMAD7 protein] (PMID 33000210)
- Tacrolimus promotes the reaction [Paraquat results in increased expression of SMAD7 mRNA] (PMID 33000210)
- Sirolimus inhibits the reaction [Paraquat results in increased expression of SNAI1 mRNA] (PMID 28624451)
- Sirolimus inhibits the reaction [Paraquat results in increased expression of SNAI1 protein] (PMID 28624451)
- sulforaphane inhibits the reaction [Paraquat results in increased expression of SNAI1 protein] (PMID 28624451)
- naringenin inhibits the reaction [Paraquat results in increased expression of SNCA mRNA] (PMID 34655599)
- Estradiol affects the reaction [Paraquat affects the expression of SOD1 protein] (PMID 31715309)
- Gallic Acid inhibits the reaction [Paraquat results in decreased activity of SOD1 protein] (PMID 32734364)
- ginkgolide C inhibits the reaction [Paraquat results in decreased expression of SOD1 protein] (PMID 35707280)
- [Maneb co-treated with Paraquat] results in increased expression of SOD1 mRNA (PMID 29859004)
- Resveratrol inhibits the reaction [Paraquat results in decreased activity of SOD1 protein] (PMID 35236239)
- Verapamil inhibits the reaction [Dexamethasone inhibits the reaction [Paraquat results in increased activity of SOD1 protein]] (PMID 17015168)
- Dexamethasone inhibits the reaction [Paraquat results in increased activity of SOD2 protein] (PMID 17015168)
- [Paraquat results in increased abundance of Reactive Oxygen Species] which results in increased expression of SOD2 mRNA (PMID 24376630)
- SB 203580 inhibits the reaction [[Paraquat results in increased abundance of Reactive Oxygen Species] which results in increased expression of SOD2 mRNA] (PMID 24376630)
- Verapamil inhibits the reaction [Dexamethasone inhibits the reaction [Paraquat results in increased activity of SOD2 protein]] (PMID 17015168)
- Estradiol inhibits the reaction [Paraquat results in decreased expression of SPN protein] (PMID 31715309)
- Estradiol inhibits the reaction [Paraquat results in decreased expression of SYP protein] (PMID 31715309)
- 2-chloro-5-nitrobenzanilide inhibits the reaction [Atorvastatin inhibits the reaction [Paraquat results in increased expression of TGFB1 mRNA]] (PMID 24161914)
- 2-chloro-5-nitrobenzanilide inhibits the reaction [Rosiglitazone inhibits the reaction [Paraquat results in increased expression of TGFB1 mRNA]] (PMID 30797787)
- 2-chloro-5-nitrobenzanilide inhibits the reaction [Rosiglitazone inhibits the reaction [Paraquat results in increased expression of TGFB1 protein]] (PMID 30797787)
- Ambroxol affects the reaction [Paraquat results in increased expression of TGFB1 mRNA] (PMID 21921364)
- Anthocyanins inhibits the reaction [Paraquat results in increased expression of TGFB1 protein] (PMID 30403199)
- Atorvastatin inhibits the reaction [Paraquat results in increased expression of TGFB1 mRNA] (PMID 24161914)
- Docosahexaenoic Acids inhibits the reaction [Paraquat results in increased expression of TGFB1 mRNA] (PMID 23590892)
- Edaravone inhibits the reaction [Paraquat results in increased expression of TGFB1 mRNA] (PMID 21040696)
- Losartan inhibits the reaction [Paraquat results in increased expression of TGFB1 mRNA] (PMID 25233898)
- LY2109761 inhibits the reaction [Paraquat results in increased expression of and results in increased secretion of TGFB1 protein] (PMID 33000210)
- LY2109761 inhibits the reaction [Paraquat results in increased expression of TGFB1 mRNA] (PMID 33000210)
- Nitric Oxide inhibits the reaction [Paraquat results in increased expression of TGFB1 protein] (PMID 15820443)
- Oxygen inhibits the reaction [Paraquat results in increased expression of TGFB1 mRNA] (PMID 26722498)
- [Paraquat co-treated with Oxygen] results in increased expression of TGFB1 mRNA (PMID 12882763)
- Paraquat results in increased expression of and results in increased secretion of TGFB1 protein (PMID 26860689, 33000210)
- pirfenidone inhibits the reaction [Paraquat results in increased expression of TGFB1 mRNA] (PMID 28696894, 28921394)
- pirfenidone promotes the reaction [Prednisolone inhibits the reaction [Paraquat results in increased expression of TGFB1 mRNA]] (PMID 28921394)
- Prednisolone inhibits the reaction [Paraquat results in increased expression of TGFB1 mRNA] (PMID 28921394)
- pyrrolidine dithiocarbamic acid inhibits the reaction [Paraquat affects the expression of TGFB1 mRNA] (PMID 19272247)
- pyrrolidine dithiocarbamic acid inhibits the reaction [Paraquat results in increased expression of and results in increased secretion of TGFB1 protein] (PMID 26860689)
- pyrrolidine dithiocarbamic acid inhibits the reaction [Paraquat results in increased expression of TGFB1 mRNA] (PMID 19639047)
- pyrrolidine dithiocarbamic acid inhibits the reaction [Paraquat results in increased expression of TGFB1 protein] (PMID 19639047)
- rhodioloside inhibits the reaction [Paraquat results in increased expression of TGFB1 mRNA] (PMID 25674253)
- rhodioloside inhibits the reaction [Paraquat results in increased expression of TGFB1 protein] (PMID 25674253)
- Rosiglitazone inhibits the reaction [Paraquat results in increased expression of TGFB1 mRNA] (PMID 30797787)
- Rosiglitazone inhibits the reaction [Paraquat results in increased expression of TGFB1 protein] (PMID 30797787)
- Tacrolimus inhibits the reaction [Paraquat results in increased expression of and results in increased secretion of TGFB1 protein] (PMID 33000210)
- Tacrolimus inhibits the reaction [Paraquat results in increased expression of TGFB1 mRNA] (PMID 33000210)
- Thalidomide inhibits the reaction [Paraquat results in increased expression of TGFB1 mRNA] (PMID 26221080)
- Anthocyanins inhibits the reaction [Paraquat results in increased expression of TGFBR1 protein] (PMID 30403199)
- GBR 13069 inhibits the reaction [Paraquat results in decreased expression of TH protein] (PMID 35339517)
- naringenin inhibits the reaction [Paraquat results in decreased expression of TH protein] (PMID 34655599)
- [Paraquat co-treated with Maneb] results in decreased expression of TH (PMID 24376148)
- [Paraquat co-treated with Maneb] results in decreased expression of TH mRNA (PMID 29152652)
- [Paraquat co-treated with Maneb] results in decreased expression of TH protein (PMID 29152652)
- Paraquat promotes the reaction [TH protein results in increased chemical synthesis of Dopamine] (PMID 24743698)
- Paraquat promotes the reaction [Zinc results in decreased expression of TH protein] (PMID 32060784)
- Paraquat promotes the reaction [Zinc Sulfate results in decreased expression of TH protein] (PMID 20553223)
- Zinc promotes the reaction [Paraquat results in decreased expression of TH protein] (PMID 32060784)
- Zinc Sulfate promotes the reaction [Paraquat results in decreased expression of TH protein] (PMID 20553223)
- Unithiol inhibits the reaction [Paraquat results in increased expression of THBD mRNA] (PMID 20095324)
- Edaravone inhibits the reaction [Paraquat results in increased expression of TIMP1 mRNA] (PMID 21040696)
- Losartan inhibits the reaction [Paraquat results in increased expression of TIMP1 mRNA] (PMID 25233898)
- [Paraquat co-treated with Oxygen] results in increased expression of TIMP1 mRNA (PMID 12882763)
- pirfenidone inhibits the reaction [Paraquat results in increased expression of TIMP1 mRNA] (PMID 28696894, 28921394)
- pirfenidone promotes the reaction [Prednisolone inhibits the reaction [Paraquat results in increased expression of TIMP1 mRNA]] (PMID 28921394)
- Prednisolone inhibits the reaction [Paraquat results in increased expression of TIMP1 mRNA] (PMID 28921394)
- pyrrolidine dithiocarbamic acid inhibits the reaction [Paraquat results in increased expression of TIMP1 mRNA] (PMID 19272247)
- Ambroxol affects the reaction [Paraquat results in increased expression of TIMP2 mRNA] (PMID 21921364)
- fasudil inhibits the reaction [Paraquat results in decreased expression of TJP1 protein] (PMID 30088170)
- Atorvastatin inhibits the reaction [Paraquat results in increased expression of TLR4 mRNA] (PMID 27883937)
- Atorvastatin inhibits the reaction [Paraquat results in increased expression of TLR4 protein] (PMID 27883937)
- 1,1-dimethylbutyl-1-deoxy-Delta(9)-THC inhibits the reaction [Paraquat results in increased secretion of TNF protein] (PMID 24963491)
- Acetylcysteine inhibits the reaction [[Paraquat co-treated with Maneb] results in increased expression of TNF mRNA] (PMID 23159886)
- Acetylcysteine inhibits the reaction [Paraquat results in increased expression of TNF mRNA] (PMID 23159886)
